# 2,5-Dichloroaniline
KEGG compound C14712
Also called: 1-Amino-2,5-dichlorobenzene; 2,5-DCA

Properties:
- Formula: C6H5Cl2N
- Exact mass: 160.9799
- Mol weight: 162.01

Cross-references:
- CAS: 95-82-9
- PubChem: 17395711
- ChEBI: 34245
- NIKKAJI: J43.171K
